Curated chemical-gene interactions, Comparative Toxicogenomics Database
Organism: Rattus norvegicus

The compound results in decreased expression of protein:
- Lgals9, Slc22a2 (PMID 19605544)

The compound affects the localization of protein:
- Nfat5 (PMID 30651350)

Interactions in context:
- Allopurinol inhibits the reaction [the compound affects the localization of NFAT5 protein] (PMID 30651350)
- [the compound co-treated with Uric Acid] results in decreased expression of SLC22A6 protein (PMID 19605544)
- [the compound co-treated with Uric Acid] results in decreased expression of SLC22A8 protein (PMID 19605544)

Effects on cell and tissue processes:
- Allopurinol inhibits the reaction [[the compound affects protein import into nucleus] which results in increased import of NFAT5 protein] (PMID 30651350)
- the compound affects protein import into nucleus (PMID 30651350)
- [the compound affects protein import into nucleus] which results in increased import of NFAT5 protein (PMID 30651350)
- Allopurinol inhibits the reaction [the compound results in increased protein oxidation], in Liver (PMID 30651350)
- the compound results in increased protein oxidation, in Liver (PMID 30651350)
- Allopurinol inhibits the reaction [the compound results in increased triglyceride biosynthetic process], in Liver (PMID 30651350)
- the compound results in increased triglyceride biosynthetic process, in Liver (PMID 30651350)
- Allopurinol inhibits the reaction [the compound results in increased urate biosynthetic process], in Plasma (PMID 30651350)
- Allopurinol inhibits the reaction [the compound results in increased urate biosynthetic process], in Liver (PMID 30651350)
- the compound results in increased urate biosynthetic process, in Plasma (PMID 30651350)
- the compound results in increased urate biosynthetic process, in Liver (PMID 30651350)

Compound: Oxonic Acid (MeSH D010094)
